Curated chemical-gene interactions, Comparative Toxicogenomics Database
Organism: Homo sapiens

The compound results in increased expression of protein:
- DNAJA4, GADD45B, HMOX1, HSPA1A, ZFP36 (PMID 21769377)
- LAMP2, MAP1LC3B, SQSTM1 (PMID 29289694)
- CD63, CEACAM8 (PMID 23726862)
- ICAM1, MAP3K11 (PMID 22166487)
- CXCL8 (PMID 20194077)

The compound analog results in decreased expression of mRNA:
- ADRB1, ADRB3, AGTR1, ATP2A2, CCL18, CREB5, CRYM, MMP13, NR3C1, SLC12A1, STAT1 (PMID 27185063)
- ATP2B1 (PMID 24060544)

The compound results in increased expression of mRNA:
- BNIP3, PRDX3, PRNP, TXNRD1 (PMID 19755143)
- RIPK1, SOD1, SOD2 (PMID 32600046)
- AR (PMID 22083529)
- CXCL8 (PMID 20194077)
- ICAM1 (PMID 22166487)
- SLC30A1 (PMID 29289694)

The compound analog results in increased expression of protein:
- CGAS, GCLM, HMOX1, STING1 (PMID 36368621)
- BAX, FAS (PMID 27544635)
- ICAM1 (PMID 24746987)
- IL6 (PMID 27185063)

The compound results in increased secretion of protein:
- ALB, MMP9, MPO (PMID 23726862)

The compound analog results in increased activity of protein:
- CASP3, CASP8, CASP9 (PMID 27544635)

The compound results in increased activity of protein:
- CASP3 (PMID 22112499)
- HSF1 (PMID 34170685)
- MMP9 (PMID 23726862)

The compound results in decreased expression of protein:
- CAT (PMID 19382294)
- CR1 (PMID 23726862)
- SQSTM1 (PMID 34766255)

The compound analog results in decreased expression of protein:
- ATP2B1 (PMID 24060544)
- BCL2 (PMID 27544635)

The compound results in decreased expression of mRNA:
- CAT, FAS (PMID 32600046)

The compound analog results in decreased phosphorylation of protein:
- AKT1 (PMID 24374571)

The compound analog results in increased secretion of protein:
- CCL2 (PMID 24746987)

The compound affects the localization of protein:
- JUN (PMID 22166487)

The compound affects the lipidation of protein:
- MAP1LC3B (PMID 34766255)

The compound results in increased phosphorylation of protein:
- RELA (PMID 20194077)

Interactions in context:
- homoorientin promotes the reaction [the compound analog results in decreased phosphorylation of AKT1 protein] (PMID 24374571)
- the compound analog promotes the reaction [homoorientin results in decreased phosphorylation of AKT1 protein] (PMID 24374571)
- Thioctic Acid inhibits the reaction [the compound analog results in increased expression of BAX protein] (PMID 27544635)
- Thioctic Acid inhibits the reaction [the compound analog results in decreased expression of BCL2 protein] (PMID 27544635)
- benzyloxycarbonyl-valyl-alanyl-aspartic acid analog inhibits the reaction [the compound analog results in increased activity of CASP3 protein] (PMID 27544635)
- Cyclosporine inhibits the reaction [the compound analog results in increased activity of CASP3 protein] (PMID 27544635)
- Thioctic Acid inhibits the reaction [the compound analog results in increased activity of CASP3 protein] (PMID 27544635)
- benzyloxycarbonyl-valyl-alanyl-aspartic acid analog inhibits the reaction [the compound analog results in increased activity of CASP8 protein] (PMID 27544635)
- Thioctic Acid inhibits the reaction [the compound analog results in increased activity of CASP8 protein] (PMID 27544635)
- benzyloxycarbonyl-valyl-alanyl-aspartic acid analog inhibits the reaction [the compound analog results in increased activity of CASP9 protein] (PMID 27544635)
- Cyclosporine inhibits the reaction [the compound analog results in increased activity of CASP9 protein] (PMID 27544635)
- Thioctic Acid inhibits the reaction [the compound analog results in increased activity of CASP9 protein] (PMID 27544635)
- [the compound analog co-treated with Tetradecanoylphorbol Acetate] results in increased expression of CD36 protein (PMID 24746987)
- NSC 23766 inhibits the reaction [the compound results in increased activity of and results in increased phosphorylation of [RAC1 protein binds to CDC42 protein]] (PMID 22166487)
- [RAC1 protein binds to CDC42 protein] affects the reaction [the compound results in increased expression of ICAM1 protein] (PMID 22166487)
- the compound results in increased activity of and results in increased phosphorylation of [RAC1 protein binds to CDC42 protein] (PMID 22166487)
- RU.521 inhibits the reaction [the compound analog results in increased expression of CGAS protein] (PMID 36368621)
- the compound promotes the reaction [Carbachol inhibits the reaction [N-Methylscopolamine binds to CHRM3 protein]] (PMID 20708676)
- Dactinomycin inhibits the reaction [the compound results in increased expression of CXCL8 mRNA] (PMID 20194077)
- Dactinomycin inhibits the reaction [the compound results in increased expression of CXCL8 protein] (PMID 20194077)
- [titanium dioxide co-treated with the compound] results in increased expression of CXCL8 protein (PMID 21341804)
- titanium dioxide inhibits the reaction [the compound results in increased expression of CXCL8 protein] (PMID 21341804)
- the compound promotes the reaction [RELA protein binds to CXCL8 promoter] (PMID 20194077)
- [the compound results in increased phosphorylation of RELA protein] promotes the reaction [RELA protein binds to CXCL8 promoter] (PMID 20194077)
- benzyloxycarbonyl-valyl-alanyl-aspartic acid analog inhibits the reaction [the compound analog results in increased expression of FAS protein] (PMID 27544635)
- Thioctic Acid inhibits the reaction [the compound analog results in increased expression of FAS protein] (PMID 27544635)
- RU.521 inhibits the reaction [the compound analog results in increased expression of GCLM protein] (PMID 36368621)
- RU.521 inhibits the reaction [the compound analog results in increased expression of HMOX1 protein] (PMID 36368621)
- BAY 11-7085 inhibits the reaction [the compound results in increased expression of ICAM1] (PMID 22166487)
- JUN protein affects the reaction [the compound results in increased expression of ICAM1 protein] (PMID 22166487)
- NSC 23766 inhibits the reaction [the compound results in increased expression of ICAM1] (PMID 22166487)
- pyrazolanthrone inhibits the reaction [the compound results in increased expression of ICAM1] (PMID 22166487)
- the compound analog inhibits the reaction [Lipopolysaccharides results in increased expression of IL1B protein] (PMID 24631018)
- the compound analog inhibits the reaction [Lipopolysaccharides results in increased expression of IL6 protein] (PMID 24631018)
- NSC 23766 inhibits the reaction [the compound results in increased phosphorylation of and results in increased activity of JUN protein] (PMID 22166487)
- pyrazolanthrone inhibits the reaction [the compound affects the localization of JUN protein] (PMID 22166487)
- pyrazolanthrone inhibits the reaction [the compound results in increased phosphorylation of and results in increased activity of JUN protein] (PMID 22166487)
- the compound results in increased phosphorylation of and results in increased activity of JUN protein (PMID 22166487)
- NSC 23766 inhibits the reaction [the compound results in increased expression of MAP3K11 protein] (PMID 22166487)
- homoorientin promotes the reaction [the compound analog results in decreased phosphorylation of MAPK1 protein] (PMID 24374571)
- the compound analog promotes the reaction [homoorientin results in decreased phosphorylation of MAPK1 protein] (PMID 24374571)
- homoorientin promotes the reaction [the compound analog results in decreased phosphorylation of MAPK3 protein] (PMID 24374571)
- the compound analog promotes the reaction [homoorientin results in decreased phosphorylation of MAPK3 protein] (PMID 24374571)
- [the compound analog co-treated with Tetradecanoylphorbol Acetate] results in increased expression of MSR1 protein (PMID 24746987)
- the compound results in increased phosphorylation of and results in increased degradation of NFKBIA protein (PMID 20194077)
- RU.521 inhibits the reaction [the compound analog results in increased expression of STING1 protein] (PMID 36368621)
- the compound results in increased phosphorylation of and results in increased expression of TP53 protein (PMID 21903158)

Effects on cell and tissue processes:
- homoorientin promotes the reaction [the compound analog results in increased apoptotic mitochondrial changes], in Hep G2 Cells (PMID 24374571)
- the compound analog promotes the reaction [homoorientin results in increased apoptotic mitochondrial changes], in Hep G2 Cells (PMID 24374571)
- the compound analog results in increased apoptotic mitochondrial changes, in Hep G2 Cells (PMID 24374571)
- Thioctic Acid inhibits the reaction [the compound analog results in increased apoptotic process], in Aorta, Endothelial Cells, Cell Line (PMID 27544635)
- the compound analog results in increased apoptotic process, in Aorta, Endothelial Cells, Cell Line (PMID 27544635)
- the compound results in increased autophagosome assembly, in A549 Cells (PMID 29289694)
- [Aluminum co-treated with the compound] results in increased cell death, in A549 Cells (PMID 28717102)
- [Aluminum co-treated with the compound] results in increased cell death, in Lung, Cell Line, Tumor (PMID 28717102)
- Oleic Acid inhibits the reaction [the compound results in increased cell death], in Caco-2 Cells (PMID 28987328)
- Oleic Acid inhibits the reaction [the compound results in increased cell death], in Hep G2 Cells (PMID 28987328)
- the compound analog results in increased cell death, in Coronary Vessels, Endothelial Cells (PMID 27185063)
- the compound results in increased cell death, in Lung, Cell Line, Tumor (PMID 26838041, 28717102)
- the compound results in increased cell death, in A549 Cells (PMID 28717102, 29289694)
- the compound results in increased cell death, in Caco-2 Cells (PMID 28987328)
- the compound results in increased cell death, in Hep G2 Cells (PMID 28987328)
- the compound analog results in increased cell migration, in Blood, Cell Line, Tumor (PMID 24746987)
- homoorientin promotes the reaction [the compound analog results in decreased cell population proliferation], in Hep G2 Cells (PMID 24374571)
- the compound analog promotes the reaction [homoorientin results in decreased cell population proliferation], in Hep G2 Cells (PMID 24374571)
- the compound analog results in decreased cell population proliferation, in Lens, Crystalline, Epithelium, Cell Line (PMID 24060544)
- the compound analog results in decreased cell population proliferation, in Hep G2 Cells (PMID 24374571)
- the compound analog results in decreased cell population proliferation, in Aorta, Endothelial Cells, Cells, Cultured (PMID 27544635)
- the compound results in decreased cell population proliferation, in A549 Cells (PMID 29289694)
- the compound analog results in increased cellular response to DNA damage stimulus, in Coronary Vessels, Endothelial Cells (PMID 27185063)
- homoorientin promotes the reaction [the compound analog results in increased hepatocyte apoptotic process], in Hep G2 Cells (PMID 24374571)
- the compound analog promotes the reaction [homoorientin results in increased hepatocyte apoptotic process], in Hep G2 Cells (PMID 24374571)
- the compound analog results in increased hepatocyte apoptotic process, in Hep G2 Cells (PMID 24374571)
- the compound results in increased negative regulation of cell population proliferation, in A549 Cells (PMID 32600046)
- the compound analog results in increased negative regulation of mitochondrial membrane potential, in Bronchi, Epithelial Cells, Cell Line (PMID 36368621)
- [RU.521 inhibits the reaction [the compound analog results in increased expression of CGAS protein]] which results in increased negative regulation of reactive oxygen species biosynthetic process, in Bronchi, Epithelial Cells (PMID 36368621)
- the compound analog results in increased nitric oxide biosynthetic process, in Coronary Vessels, Endothelial Cells (PMID 27185063)
- the compound results in increased positive regulation of apoptotic process, in Skin, Fibroblasts (PMID 21903158)
- Calcium Chloride inhibits the reaction [the compound results in increased positive regulation of cell death], in Lung, Epithelial Cells, Cell Line, Tumor (PMID 26354379)
- the compound results in increased positive regulation of cell death, in Lung, Epithelial Cells, Cell Line, Tumor (PMID 26354379)
- the compound results in increased positive regulation of cell death, in Macrophages, Cells, Cultured (PMID 29348435)
- the compound results in decreased positive regulation of cell population proliferation, in Lung, Epithelial Cells, Cell Line, Tumor (PMID 26354379)
- the compound results in decreased positive regulation of G2/M transition of mitotic cell cycle, in Lung, Epithelial Cells, Cell Line, Tumor (PMID 26354379)
- bafilomycin A1 promotes the reaction [the compound results in increased positive regulation of neuron death], in Brain, Organoids (PMID 34766255)
- the compound results in increased positive regulation of neuron death, in Brain, Organoids (PMID 34766255)
- the compound results in increased positive regulation of p38MAPK cascade, in Skin, Fibroblasts (PMID 21903158)
- the compound analog results in increased positive regulation of reactive oxygen species biosynthetic process, in Bronchi, Epithelial Cells, Cell Line (PMID 36368621)
- the compound results in increased positive regulation of reactive oxygen species biosynthetic process, in Lung, Epithelial Cells, Cell Line, Tumor (PMID 26354379)
- Deferoxamine inhibits the reaction [the compound results in increased reactive oxygen species biosynthetic process], in Lung, Cell Line, Tumor (PMID 26838041)
- Thioctic Acid inhibits the reaction [the compound analog results in increased reactive oxygen species biosynthetic process], in Aorta, Endothelial Cells, Cells, Cultured (PMID 27544635)
- the compound analog results in increased reactive oxygen species biosynthetic process, in Aorta, Endothelial Cells, Cells, Cultured (PMID 27544635)
- the compound results in increased reactive oxygen species biosynthetic process, in Lung, Cell Line, Tumor (PMID 26838041)
- the compound results in increased reactive oxygen species biosynthetic process, in A549 Cells (PMID 29289694)
- [Disulfiram co-treated with Zinc Sulfate] inhibits the reaction [[the compound affects reactive oxygen species metabolic process] which results in increased abundance of Reactive Oxygen Species], in Macrophages (PMID 32712770)
- the compound affects reactive oxygen species metabolic process, in Macrophages (PMID 32712770)
- [the compound affects reactive oxygen species metabolic process] which results in increased abundance of Reactive Oxygen Species, in Macrophages (PMID 32712770)
- Ziram inhibits the reaction [[the compound affects reactive oxygen species metabolic process] which results in increased abundance of Reactive Oxygen Species], in Macrophages (PMID 32712770)
- Cyclosporine inhibits the reaction [the compound analog affects regulation of mitochondrial membrane potential], in Aorta, Endothelial Cells, Cell Line (PMID 27544635)
- the compound affects regulation of mitochondrial membrane potential, in A549 Cells (PMID 29289694)
- the compound analog affects regulation of mitochondrial membrane potential, in Aorta, Endothelial Cells, Cell Line (PMID 27544635)
- the compound affects regulation of neutrophil degranulation, in Neutrophils (PMID 23726862)
- bafilomycin A1 promotes the reaction [the compound results in decreased zinc ion homeostasis], in Brain, Organoids (PMID 34766255)
- bafilomycin A1 promotes the reaction [[the compound results in decreased zinc ion homeostasis] which results in increased abundance of Zinc], in Brain, Organoids (PMID 34766255)
- Sirolimus inhibits the reaction [the compound results in decreased zinc ion homeostasis], in Brain, Organoids (PMID 34766255)
- Sirolimus inhibits the reaction [[the compound results in decreased zinc ion homeostasis] which results in increased abundance of Zinc], in Brain, Organoids (PMID 34766255)
- the compound results in decreased zinc ion homeostasis, in Brain, Organoids (PMID 34766255)
- [the compound results in decreased zinc ion homeostasis] which results in increased abundance of Zinc, in Brain, Organoids (PMID 34766255)

Compound: Zinc Oxide (MeSH D015034)
